# C5a-C6a:C1b+*-*+O6a:C8y+O5a-C8y+O6a; N1b-N1a:C4a-*:C8y-C8y
KEGG reaction class RC02312 (atom-type changes at the reaction centre, the different atoms and the matched atoms)

Substrate-product pairs:
* Anthranilate / 2-Formaminobenzoylacetate

Reactions:
* Anthranilate <=> 2-Formaminobenzoylacetate (R00991)

Pathways:
* Tryptophan metabolism (rn00380)
